Relations of Homo sapiens LAIR2 in Comparative Toxicogenomics Database, through Pathway Commons

LAIR2 is affected by (-)-demecolcine [PMID 23649840]; 17beta-estradiol [PMID 20106945, 21632981]; Aflatoxin B2 alpha [PMID 30157460]; Arsenic [PMID 25304211]; Vincristine [PMID 23649840]; Zinc deficiency [PMID 22171008]; all-trans-retinoic acid [PMID 33167477]; ampicillin [PMID 21632981]; benzo[a]pyrene [PMID 20106945, 21632981, 22316170, 27901495, 30157460]; carbamazepine [PMID 25979313]; copper(II) sulfate [PMID 19549813]; cyclosporin A [PMID 20106945, 21632981, 25562108]; diuron [PMID 35967413]; fonofos [PMID 22847954]; formaldehyde [PMID 23649840]; methyl methanesulfonate [PMID 23649840]; paracetamol [PMID 22230336]; parathion [PMID 22847954]; quercetin [PMID 21632981]; terbufos [PMID 22847954]; tris(2-butoxyethyl) phosphate [PMID 29024780].